Class: voltage-gated ion channel

Ligands:
Endogenous: 20-HETE (activator, non-selective; human)
Endogenous: arachidonic acid (activator, non-selective; human)
Endogenous: lysophosphatidylcholine (activator, non-selective; human)
Approved drug: amiloride (channel blocker, antagonist, non-selective; pIC50 3.9; mouse; PMID 11179201)
Approved drug: norgestimate (channel blocker; pIC50 5.3; human; PMID 22530015)
AM-0883 (activator, agonist; pEC50 7.3; human; PMID 32149605)
GSK1702934A (activator, agonist; pIC50 6.4; human)
OAG (activator, agonist; human; PMID 9930701)
OptoBI-1 (activator, activation; human; photoswitch activation; concentration range: 1-2x10-5M; PMID 30997005)
OptoDArG (activator, activation; human; photoswitch activation; concentration range: 3x10-5M; PMID 29556099)
SAG (activator, agonist; human; PMID 9930701)
SLG (activator, agonist; human; PMID 9930701)
flufenamate (activator, non-selective; human)
hyp 9 (activator, non-selective; human; PMID 20008516)
hyperforin (activator, non-selective; human; PMID 17666455)
pyrazolopyrimidine 4n (activator, activation; pEC50 5.9; human; PMID 28395140)
2-APB (channel blocker, non-selective; human)
ACAA (channel blocker, non-selective; human)
AM-1473 (channel blocker, antagonist; pIC50 9.7; human; PMID 32149605)
BI 749327 (channel blocker, antagonist; pIC50 7.9; human; PMID 31028142)
BTDM (channel blocker, inhibition; pIC50 8.0; human; PMID 29700422)
Cd2+ (channel blocker, antagonist, non-selective; pIC50 3.6; mouse; PMID 11179201)
DS88790512 (channel blocker, inhibition; pIC50 7.9; human; PMID 29752182)
GSK2332255B (channel blocker, antagonist; pIC50 8.4; human; PMID 24453217)
GSK2833503A (channel blocker; pIC50 8.5; human; PMID 24453217)
GSK417651A (channel blocker, antagonist; pIC50 6.4; human; PMID 23886683)
Gd3+ (channel blocker, antagonist, non-selective; pIC50 5.7; mouse; PMID 11179201)
GsMTx-4 (channel blocker, non-selective; human)
H+ (channel blocker, non-selective; human)
KB-R7943 (channel blocker, non-selective; human)
La3+ (channel blocker, antagonist; pIC50 5.4; mouse; PMID 11179201)
La3+ (channel blocker, non-selective; pIC50 5.2; human)
ML9 (channel blocker, non-selective; human)
Pyrazolo-pyrimidine 14a [PMID: 29859875] (channel blocker, inhibition; pIC50 6.0; human; PMID 29859875)
SAR7334 (channel blocker; pIC50 8.0; human; PMID 25847402)
SH045 (channel blocker; pIC50 7.2; human; PMID 29522264)
SKF96365 (channel blocker, antagonist, non-selective; pIC50 5.4; mouse; PMID 11179201)
apecotrep (channel blocker, inhibition; pIC50 7.5; human)
clemizole (channel blocker; pIC50 5.9; human; PMID 25140002)
larixyl acetate (channel blocker, inhibition; pIC50 7.0; human; PMID 26500253)

Rank order of potency: Diacylglycerols|Membrane stretch (Human)

Target: TRPC6
Family: Transient Receptor Potential channels (TRP)
Genes: human TRPC6; mouse Trpc6; rat Trpc6